OR2D3 (olfactory receptor, family 2, subfamily D, member 3)
Signalling relations curated in SPIKE. Organism: Homo sapiens.

Member of: Olfactory receptors-F2 (family)